Reaction: acetyl-CoA (MNXM1104266) + 3 malonyl-CoA (MNXM1106093) + NADPH (MNXM738702) = 3 CO2 (MNXM13) + 6-methylsalicylate (MNXM2093) + 4 CoA (MNXM727276)
Not balanced or not checked.
Compounds:
- acetyl-CoA (MNXM1104266; chebi:57288), C23H34N7O17P3S, charge -4, SMILES CC(=O)SCCNC(=O)CCNC(=O)[C@H](O)C(C)(C)COP(=O)([O-])OP(=O)([O-])OC[C@H]1O[C@@H](N2C=NC3=C2N=CN=C3N)[C@H](O)[C@@H]1OP(=O)([O-])[O-]
- malonyl-CoA (MNXM1106093; chebi:57384), C24H33N7O19P3S, charge -5, SMILES CC(C)(COP(=O)([O-])OP(=O)([O-])OC[C@H]1O[C@@H](N2C=NC3=C2N=CN=C3N)[C@H](O)[C@@H]1OP(=O)([O-])[O-])[C@@H](O)C(=O)NCCC(=O)NCCSC(=O)CC(=O)[O-]
- NADPH (MNXM738702; chebi:57783), C21H26N7O17P3, charge -4, SMILES NC(=O)C1=CN([C@@H]2O[C@H](COP(=O)([O-])OP(=O)([O-])OC[C@H]3O[C@@H](N4C=NC5=C4N=CN=C5N)[C@H](OP(=O)([O-])[O-])[C@@H]3O)[C@@H](O)[C@H]2O)C=CC1
- CO2 (MNXM13; chebi:16526), CO2, charge 0, SMILES O=C=O
- 6-methylsalicylate (MNXM2093; chebi:36658), C8H7O3, charge -1, SMILES CC1=CC=CC(O)=C1C(=O)[O-]
- CoA (MNXM727276; chebi:57287), C21H32N7O16P3S, charge -4, SMILES CC(C)(COP(=O)([O-])OP(=O)([O-])OC[C@H]1O[C@@H](N2C=NC3=C2N=CN=C3N)[C@H](O)[C@@H]1OP(=O)([O-])[O-])[C@@H](O)C(=O)NCCC(=O)NCCS

The same reaction in each source database:
- ModelSEED: NADPH + Acetyl-CoA + H+ + 3 Malonyl-CoA = 4 CoA + 3 CO2 + 6-Methylsalicylate

Names: acyl-CoA:malonyl-CoA C-acyltransferase (decarboxylating,; oxoacyl-reducing, thioester-hydrolysing and cyclizing); 6-methylsalicylic acid synthase
EC numbers: 2.3.1.165 (6-methylsalicylic acid synthase)
Source identifiers: ModelSEED rxn05019
MetaNetX MNXR134788
